Pathway figure: Vaping Δ9-Tetrahydrocannabinol (Δ9-THC) in Liquid Forms: Pharmacokinetics, Pharmacodynamics, and Regulatory Implications
Paper: Vaping Δ9-Tetrahydrocannabinol (Δ9-THC) in Liquid Forms: Pharmacokinetics, Pharmacodynamics, and Regulatory Implications. Ashleigh C. Block, et al. Expert Rev Clin Pharmacol. 2026;19(2). PMC13251897, F3

Caption: Pathway of Δ9-tetrahydrocannabinol (Δ9-THC) from vaped cannabis liquids to the blood and brain, as influenced by five key factors: 1) product potency; 2) vaporization efficiency; 3) consumer use behaviors; 4) aerosol bioavailability; 5) other product constituents. Figure created in BioRender. Block, A. (2026) https://BioRender.com/ls1j4td
